Mov10: innate immunity interactions
Curated in InnateDB. Organism: Mus musculus.

- Eed interacts with Mov10 (physical association). coimmunoprecipitation, stem cell, embryo, PMID 24457600; affinity chromatography technology, PMID 24457600
- Mov10 interacts with Irf8 (physical association; Mov10 dna). chromatin immunoprecipitation array, macrophage, ascites, PMID 21731497